enviPath rule bt0012-4164.2: substituted Pyridine > Add m-OH

[H][c:1]1[c:8][c:4](!@-[#6:9])[c:5][c:6][n:7]1>>[#6:9]!@-[c:4]1[c:5][c:6][n:7][c:1](-[#8]([H]))[c:8]1
[H][c:1]1[c:8][c:4](!@-[#6:9])[c:5][c:6][n:7]1
[#6:9]!@-[c:4]1[c:5][c:6][n:7][c:1](-[#8]([H]))[c:8]1